SOX11: innate immunity interactions
Curated in InnateDB. Organism: Homo sapiens.

- SOX11 interacts with DBN1 (physical association; DBN1 dna). chromatin immunoprecipitation assay, mantle cell lymphoma cell, PMID 24681958
- SOX11 interacts with EGR1 (physical association; SOX11 dna). chromatin immunoprecipitation assay, prostate cancer cell line, PMID 19032775
- SOX11 interacts with HILPDA (physical association; HILPDA dna). chromatin immunoprecipitation assay, mantle cell lymphoma cell, PMID 24681958
- SOX11 interacts with NLK (physical association; NLK dna). chromatin immunoprecipitation assay, mantle cell lymphoma cell, PMID 24681958
- SOX11 interacts with PRKACA (physical association; PRKACA dna). chromatin immunoprecipitation assay, mantle cell lymphoma cell, PMID 24681958
- SOX11 interacts with SETMAR (physical association; SETMAR dna). chromatin immunoprecipitation assay, mantle cell lymphoma cell, PMID 24681958
- SOX11 interacts with SMAD3 (physical association; SMAD3 dna). chromatin immunoprecipitation assay, mantle cell lymphoma cell, PMID 24681958
- SOX11 interacts with TGFBR1 (physical association; TGFBR1 dna). chromatin immunoprecipitation assay, mantle cell lymphoma cell, PMID 24681958
- SOX11 interacts with WNT4 (physical association; WNT4 dna). chromatin immunoprecipitation assay, mantle cell lymphoma cell, PMID 24681958